RPL34: innate immunity interactions
Curated in InnateDB. Organism: Homo sapiens.

RNF2 interacts with RPL34 (physical association). anti bait coimmunoprecipitation, epithelial cell, prostate gland, PMID 24457600; affinity chromatography technology, PMID 24457600